EC 2.3.3.1: citrate (Si)-synthase (BRENDA) (part 2 of 2)
Reaction: acetyl-CoA + H2O + oxaloacetate = citrate + CoA

Expression:
- down-regulated (acute administration of olanzapine inhibits citrate synthase activity in cerebellum and prefrontal cortex); Rattus norvegicus [Agostinho 2011]
- down-regulated (the mRNA expression of citrate synthase in liver is reduced by 42% in the staggerer mice (which possess a nonfunctional retinoic acid receptor-related orphan receptor alpha protein) relative to the wild type mice); Mus musculus [Crumbley 2012]
- Listeria monocytogenes expression is regulated by catabolite control protein C (CcpC) additional information [Mittal 2009]
- Oryza sativa AlCl3 treatment (up-regulated) [Han 2009]
- up-regulated (in AlCl3 containing growth edium); Pseudomonas fluorescens [Mailloux 2008]
- up-regulated (oanzapine 3 mg/kg and fluoxetine 12.5 mg/kg in combination increase citrate synthase activity in prefrontal cortex, hippocampus and striatum. The chronic administration of olanzapine increases citrate synthase activity in prefrontal cortex, hippocampus and striatum and fluoxetine increases citrate synthase activity in striatum); Rattus norvegicus [Agostinho 2011]
- up-regulated (overexpression of retinoic acid receptor-related orphan receptor alpha (5fold), leads to a 94% increase in citrate synthase mRNA levels and enzyme activity in Hep-G2 cells); Homo sapiens [Crumbley 2012]

Localisation:
- mitochondrion; Rattus norvegicus, Homo sapiens, Mus musculus, Cyanidioschyzon merolae [Ullian 2000, Leek 2001, Zanatta 2009, Cheng 2009, Alhindi 2019, Nishii 2023]
- mitochondrion (encoded by nuclear DNA, precursor is synthesized in the cytosol, import into mitochondrion); Sus scrofa [Kelly 1992]
- mitochondrion (mitochondrial adaptation); Bos taurus [Sylven 1989]

Source tissue:
- brain; Rattus norvegicus [Chow 2005, Freitas 2010, Agostinho 2011]
- cerebellum; Rattus norvegicus [Agostinho 2011]
- cerebral cortex; Rattus norvegicus [Zanatta 2009]
- corpus striatum; Rattus norvegicus [Freitas 2010, Agostinho 2011]
- embryo (highest at 4-cell stage); Bos taurus [Winger 2000]
- fruit; Solanum lycopersicum [Jeffery 1988]
- heart; Sus scrofa, Bos taurus [Kurz 1995, Kelly 1992, Mishra 2005, Beard 2008]
- heart (ventricular tissue with greater activity than right atrium); Bos taurus [Sylven 1989]
- heart ventricle (left free wall shows higher activity than that at the apex); Bos taurus [Sylven 1989]
- HEK-293 cell; Homo sapiens [Cheng 2009]
- HeLa cell; Homo sapiens [Cheng 2009]
- hippocampus; Rattus norvegicus [Correa 2007, Freitas 2010, Agostinho 2011]
- kidney; Rattus norvegicus [Ullian 2000, Beard 2008]
- liver; Rattus norvegicus, Mus musculus [Beard 2008, Crumbley 2012]
- pancreas (cancer and normal tissue); Homo sapiens [Schlichtholz 2005]
- pancreatic ductal carcinoma cell (activity of citrate synthase is significantly higher compared with adjacent nonneoplastic tissue); Homo sapiens [Schlichtholz 2005]
- prefrontal cortex; Rattus norvegicus [Freitas 2010, Agostinho 2011]
- quadriceps (of female rats. Deep region closest have the highest citrate synthase activity); Rattus norvegicus [Kohn 2007]
- skeletal muscle (trained and untrained); Homo sapiens [Leek 2001]
- soleus (a significant increase in maximal activity (63%) and expression (80%) of citrate synthase is observed in stimulated soleus muscles, isolated 1 h after electrical stimulation as compared to controls); Rattus norvegicus [da Silva Pimenta 2007]

Variants:
- A348G (mutation to the corresponding residue of Aspergillus fumigatus 2-methylcitrate synthase. Active site residues Arg448 (chain B) and His347 (chain A) are not in their normal positions for oxaloacetate binding); Homo sapiens [Schlachter 2019]
- G386A (insoluble enzyme variant); Homo sapiens [Schlachter 2019]
- H320G (effect of H320G substitution, solvent accessibility, and conformational changes on catalysis and activity); Sus scrofa [Kurz 1995]

Subunits:
- detection of peptides within the enzyme which show strong binding with small heat shock proteins. Thermostabilization of thermosensitive citrate synthase by small heat shock proteins is achieved by stabilization of the C- and N-terminae in the protruding thermosensitive softspot, which is absent in the thermostable forms of the enzymes dimer; Sus scrofa [Ahrman 2007]
- in presence of nardilysin, EC 3.4.24.61, citrate synthase co-immunoprecipitates with mitochondrial malate dehydrogenase. In addition, citrate synthase binds to immobilized nardilysin; Rattus norvegicus [Chow 2005]
- molecular basis of subunit interactions; Sus scrofa [Kurz 1995]
- x * 47000, SDS-PAGE; Sus scrofa [Kelly 1992]
- x * 50000, SDS-PAGE; Cyanidioschyzon merolae [Nishii 2023]
- dimer (2 * 40000, SDS-PAGE); Yarrowia lipolytica [Morgunov 1994]
- dimer (2 * 50000, SDS-PAGE); Solanum lycopersicum [Jeffery 1988]
- dimer (sequences and structures of citrate synthases from the psychrophile Arthobacter Ds2-3R, from chicken, and from the hyperthermophile Pyrococcus furiosus are compared. The three enzymes share similar packing, burial of nonpolar surface area, and main-chain hydrogen bonding. However, both psychrophilic and hyperthermophilic citrate synthases contain more charged residues, salt bridges, and salt-bridge networks than the mesophile. The electrostatic free energy contributions toward protein stability by individual charged residues show greater variabilities in the psychrophilic citrate synthase than in the hyperthermophilic enzyme. The charged residues in the active-site regions of the psychrophile are more destabilizing than those in the active-site regions of the hyperthermophile. In the hyperthermophilic enzyme, salt bridges and their networks largely cluster in the active-site regions and at the dimer interface. In contrast, in the psychrophile, they are more dispersed throughout the structure. On average, salt bridges and their networks provide greater electrostatic stabilization to the thermophilic citrate synthase at 100°C than to the psychrophilic enzyme at 0°C. Electrostatics appears to play an important role in both heat and cold adaptation of citrate synthase. However, remarkably, the role may be different in the two types of enzyme: In the hyperthermophile, it may contribute to the integrity of both the protein dimer and the active site by possibly countering conformational disorder at high temperatures. On the other hand, in the psychrophile at low temperatures, electrostatics may contribute to enhance protein solvation and to ensure active-site flexibility); Pyrococcus furiosus [Kumar 2004]
- monomer (sequences and structures of citrate synthases from the psychrophile Arthobacter Ds2-3R, from chicken, and from the hyperthermophile Pyrococcus furiosus are compared. The three enzymes share similar packing, burial of nonpolar surface area, and main-chain hydrogen bonding. However, both psychrophilic and hyperthermophilic citrate synthases contain more charged residues, salt bridges, and salt-bridge networks than the mesophile. The electrostatic free energy contributions toward protein stability by individual charged residues show greater variabilities in the psychrophilic citrate synthase than in the hyperthermophilic enzyme. The charged residues in the active-site regions of the psychrophile are more destabilizing than those in the active-site regions of the hyperthermophile.In the hyperthermophilic enzyme, salt bridges and their networks largely cluster in the active-site regions and at the dimer interface. In contrast, in the psychrophile, they are more dispersed throughout the structure. On average, salt bridges and their networks provide greater electrostatic stabilization to the thermophilic citrate synthase at 100°C than to the psychrophilic enzyme at 0°C. Electrostatics appears to play an important role in both heat and cold adaptation of citrate synthase. However, remarkably, the role may be different in the two types of enzyme: In the hyperthermophile, it may contribute to the integrity of both the protein dimer and the active site by possibly countering conformational disorder at high temperatures. On the other hand, in the psychrophile at low temperatures, electrostatics may contribute to enhance protein solvation and to ensure active-site flexibility); Gallus gallus [Kumar 2004]
- monomer (sequences and structures of citrate synthases from the psychrophile antarctic bacterium DS2-3R, from chicken, and from the hyperthermophile Pyrococcus furiosus are compared. The three enzymes share similar packing, burial of nonpolar surface area, and main-chain hydrogen bonding. However, both psychrophilic and hyperthermophilic citrate synthases contain more charged residues, salt bridges, and salt-bridge networks than the mesophile. The electrostatic free energy contributions toward protein stability by individual charged residues show greater variabilities in the psychrophilic citrate synthase than in the hyperthermophilic enzyme. The charged residues in the active-site regions of the psychrophile are more destabilizing than those in the active-site regions of the hyperthermophile.In the hyperthermophilic enzyme, salt bridges and their networks largely cluster in the active-site regions and at the dimer interface. In contrast, in the psychrophile, they are more dispersed throughout the structure. On average, salt bridges and their networks provide greater electrostatic stabilization to the thermophilic citrate synthase at 100°C than to the psychrophilic enzyme at 0°C. Electrostatics appears to play an important role in both heat and cold adaptation of citrate synthase. However, remarkably, the role may be different in the two types of enzyme: In the hyperthermophile, it may contribute to the integrity of both the protein dimer and the active site by possibly countering conformational disorder at high temperatures. On the other hand, in the psychrophile at low temperatures, electrostatics may contribute to enhance protein solvation and to ensure active-site flexibility); antarctic bacterium DS2-3R [Kumar 2004]
- tetramer (2 * 45000 + 2 * 80000, alpha, beta, SDS-PAGE); Nitrobacter winogradskyi [Takahashi 1994]

Molecular weight:
- amino acid sequence; Bos taurus [Winger 2000]
- 104000 Da (gel filtration); Solanum lycopersicum [Jeffery 1988]
- 250000 Da (gel filtration); Nitrobacter winogradskyi [Takahashi 1994]
- 40000 Da (2 * 40000, SDS-PAGE); Yarrowia lipolytica [Morgunov 1994]
- 45000 Da (2 * 45000 + 2 * 80000, alpha, beta, SDS-PAGE); Nitrobacter winogradskyi [Takahashi 1994]
- 47000 Da (x * 47000, SDS-PAGE); Sus scrofa [Kelly 1992]
- 50000 Da (2 * 50000, SDS-PAGE); Solanum lycopersicum [Jeffery 1988]
- 70000 Da (gel filtration); Yarrowia lipolytica [Morgunov 1994]
- 80000 Da (2 * 45000 + 2 * 80000, alpha, beta, SDS-PAGE); Nitrobacter winogradskyi [Takahashi 1994]

pH optimum:
- pI: 5.4; Nitrobacter winogradskyi [Takahashi 1994]
- 7.4 (enzyme assay at); Homo sapiens [Leek 2001]
- 7.5-8; Nitrobacter winogradskyi [Takahashi 1994]
- 7.8; Cyanidioschyzon merolae [Nishii 2023]
- 7.9 (enzyme assay at); Solanum lycopersicum [Jeffery 1988]
- 8 (assay at); Homo sapiens [Schlachter 2019]
- 8 (enzyme assay at); Rattus norvegicus [Ullian 2000]
- 8.5; Yarrowia lipolytica [Morgunov 1994]

pH range:
- 7.3-8 (the activity of the enzyme is high in a broad range of pH 7.3-8.0); Cyanidioschyzon merolae [Nishii 2023]

Temperature optimum:
- 30 °C (enzyme assay at); Homo sapiens [Leek 2001]
- 30-35 °C; Nitrobacter winogradskyi [Takahashi 1994]
- 48 °C; Cyanidioschyzon merolae [Nishii 2023]

Temperature range:
- 40-55 °C (highly active at 40-55°C); Cyanidioschyzon merolae [Nishii 2023]

pH stability:
- 6-9; Nitrobacter winogradskyi [Takahashi 1994]

Thermal stability:
- sequences and structures of citrate synthases from the psychrophile antarctic bacterium DS2-3R, from chicken, and from the hyperthermophile Pyrococcus furiosus are compared. The three enzymes share similar packing, burial of nonpolar surface area, and main-chain hydrogen bonding. However, both psychrophilic and hyperthermophilic citrate synthases contain more charged residues, salt bridges, and salt-bridge networks than the mesophile. The electrostatic free energy contributions toward protein stability by individual charged residues show greater variabilities in the psychrophilic citrate synthase than in the hyperthermophilic enzyme. The charged residues in the active-site regions of the psychrophile are more destabilizing than those in the active-site regions of the hyperthermophile.In the hyperthermophilic enzyme, salt bridges and their networks largely cluster in the active-site regions and at the dimer interface. In contrast, in the psychrophile, they are more dispersed throughout the structure. On average, salt bridges and their networks provide greater electrostatic stabilization to the thermophilic citrate synthase at 100°C than to the psychrophilic enzyme at 0°C. Electrostatics appears to play an important role in both heat and cold adaptation of citrate synthase. However, remarkably, the role may be different in the two types of enzyme: In the hyperthermophile, it may contribute to the integrity of both the protein dimer and the active site by possibly countering conformational disorder at high temperatures. On the other hand, in the psychrophile at low temperatures, electrostatics may contribute to enhance protein solvation and to ensure active-site flexibility; antarctic bacterium DS2-3R [Kumar 2004]
- small heat shock proteins prevent aggregation of citrate synthase and bind to the N-terminal region which is absent in thermostable forms of citrate synthase; Sus scrofa [Ahrman 2007]
- 100 °C (sequences and structures of citrate synthases from the psychrophile Arthobacter Ds2-3R, from chicken, and from the hyperthermophile Pyrococcus furiosus are compared. The three enzymes share similar packing, burial of nonpolar surface area, and main-chain hydrogen bonding. However, both psychrophilic and hyperthermophilic citrate synthases contain more charged residues, salt bridges, and salt-bridge networks than the mesophile. The electrostatic free energy contributions toward protein stability by individual charged residues show greater variabilities in the psychrophilic citrate synthase than in the hyperthermophilic enzyme. The charged residues in the active-site regions of the psychrophile are more destabilizing than those in the active-site regions of the hyperthermophile.In the hyperthermophilic enzyme, salt bridges and their networks largely cluster in the active-site regions and at the dimer interface. In contrast, in the psychrophile, they are more dispersed throughout the structure. On average, salt bridges and their networks provide greater electrostatic stabilization to the thermophilic citrate synthase at 100°C than to the psychrophilic enzyme at 0°C. Electrostatics appears to play an important role in both heat and cold adaptation of citrate synthase. However, remarkably, the role may be different in the two types of enzyme: In the hyperthermophile, it may contribute to the integrity of both the protein dimer and the active site by possibly countering conformational disorder at high temperatures. On the other hand, in the psychrophile at low temperatures, electrostatics may contribute to enhance protein solvation and to ensure active-site flexibility); Pyrococcus furiosus [Kumar 2004]
- 38 °C (thermal inactivation: less than 12% of activity remains after 60 min); Sus scrofa [Weina 2009]
- 55 °C; Nitrobacter winogradskyi [Takahashi 1994]

Crystal structure:
- comparison of crystal structures of human enzyme and Aspergillus fumigatus 2-methylcitrate synthase, EC 2.3.3.5, both wild-type and mutants A348G and G352A, respectively; Homo sapiens [Schlachter 2019]
- crystallization is performed at room temperature using the sitting-drop vapor diffusion method and MRC 2-drop 96-well crystallization plates; Homo sapiens [Schlachter 2019]

Cloning:
- cDNA cloning and sequencing, mRNA expression pattern during embryonic development, DNA and amino acid sequence analysis; Bos taurus [Winger 2000]
- EGFP-fusion version expressed in HeLa cell; Homo sapiens [Cheng 2009]
- expressed in Escherichia coli BL21(DE3) cells; Cyanidioschyzon merolae [Nishii 2023]
- expressed in Hep-G2 cells; Homo sapiens [Crumbley 2012]
- expression in Escherichia coli; Homo sapiens [Schlachter 2019]

Purification:
- commercial preparation; Sus scrofa [Weina 2009]
- glutathione Sepharose column chromatography; Cyanidioschyzon merolae [Nishii 2023]

Renaturation:
- only after removal of 6 M denaturing guanidinium chloride by dialysis, not by dilution, dithiothreitol-dependent; Sus scrofa [Kelly 1992]
- study on the mechanism of aggregation during refolding of enzyme and its prevention using cosolvent additives of the polyol series. No parallel correlation between the folding effect and the general stabilization is observed. Glycerol is most effective in enhancing the refolding yield of citrate synthase, and a complete recovery of enzymatic activity is observed at 7 M glycerol and 0.01 mg per ml protein. Kinetic experiments suggest that polyols act very early in the refolding process. Both the thermodynamic and the kinetic aspects are critical in the folding process; Sus scrofa [Mishra 2005]

Application:
- analysis (cellular stress marker); Bos taurus [Sylven 1989]

Names used:
- citrate synthase; Rattus norvegicus, Sus scrofa, Mus musculus, Homo sapiens [Kohn 2007, Zanatta 2009, Weina 2009, Freitas 2010, Agostinho 2011, Crumbley 2012]
- citrate synthase isoform a; Homo sapiens [Cheng 2009]
- citrate synthase isoform b; Homo sapiens [Cheng 2009]
- CLO1313_RS02945; Acetivibrio thermocellus [Xiong 2018]
- CS; Bos taurus, Homo sapiens [Sylven 1989, Leek 2001]
- CS4; Cyanidioschyzon merolae [Nishii 2023]
- EC 4.1.3.7 (formerly); Rattus norvegicus [Freitas 2010, Agostinho 2011]
- HCS; Homo sapiens [Schlachter 2019]

kcat/KM Value [1/(mM*s)]:
- 12537 (without any effector, at pH 6.5 and 48°C); Cyanidioschyzon merolae [Nishii 2023]
- 15618 (in the presence of 5 mM MgCl2, at pH 7.8 and 48°C); Cyanidioschyzon merolae [Nishii 2023]
- 16018 (in the presence of 50 mM KCl, at pH 7.8 and 48°C); Cyanidioschyzon merolae [Nishii 2023]
- 2811 (in the presence of 50 mM KCl, at pH 7.8 and 48°C); Cyanidioschyzon merolae [Nishii 2023]
- 29757 (without any effector, at pH 7.8 and 48°C); Cyanidioschyzon merolae [Nishii 2023]
- 3421 (in the presence of 5 mM MgCl2, at pH 7.8 and 48°C); Cyanidioschyzon merolae [Nishii 2023]
- 4162 (without any effector, at pH 6.5 and 48°C); Cyanidioschyzon merolae [Nishii 2023]
- 4499 (without any effector, at pH 7.8 and 48°C); Cyanidioschyzon merolae [Nishii 2023]

References:
[Jeffery 1988] Jeffery, D.; Goodenough, P.W.; Weitzman, P.D.J. Citrate synthase and malate dehydrogenase from tomato fruit (1988), Phytochemistry, 27, 41-44.
[Kurz 1995] Kurz, L.C.; Shah, S.; Frieden, C.; Nakra, T.; Stein, R.E.; Drysdale, G.R.; Evans, C.T.; Srere, P.A. Catalytic strategy of citrate synthase: subunit interactions revealed as a consequence of a single amino acid change in the oxaloacetate binding site (1995), Biochemistry, 34, 13278-13288.
[Takahashi 1994] Takahashi, R.; Usui, K.; Sakuraba, T.; Tokuyama, T. Purification and some properties of citrate synthase from a nitrite-oxidising chemoautotroph, Nitrobacter agilis ATCC 14123 (1994), J. Ferment. Bioeng., 77, 97-99.
[Morgunov 1994] Morgunov, I.G.; Sharishev, A.A.; Mikulinskaya, O.V.; Sokolov, D.M.; Finogenova, T.V. Isolation, purification and some properties of citrate synthase from citric acid-accumulating yeasts Yarrowia (Candida) lipolytica (1994), Biokhimiya, 59, 1320-1329.
[Kelly 1992] Kelly, S.M.; Price, N.C. Reactivation of denatured citrate synthase (1992), Int. J. Biochem., 24, 627-630.
[Sylven 1989] Sylven, C.; Kallner, A.; Jansson, F. Regional distribution of citrate synthase and lactate dehydrogenase isoenzymes in the bovine heart (1989), Acta Physiol. Scand., 136, 331-337.
[Ullian 2000] Ullian, M.E.; Robinson, C.J.; Evans, C.T.; Melnick, J.Z.; Fitzgibbon, W.R. Role of citrate synthase in aldosterone-mediated sodium reabsorption (2000), Hypertension, 35, 875-879.
[Winger 2000] Winger, Q.A.; Hill, J.R.; Watson, A.J.; Westhusin, M.E. Characterization of a bovine cDNA encoding citrate synthase, and presence of citrate synthase mRNA during bovine pre-attachment development (2000), Mol. Reprod. Dev., 55, 14-19.
[Leek 2001] Leek, B.T.; Mudaliar, S.R.; Henry, R.; Mathieu-Costello, O.; Richardson, R.S. Effect of acute exercise on citrate synthase activity in untrained and trained human skeletal muscle (2001), Am. J. Physiol., 280, R441-447.
[Schlichtholz 2005] Schlichtholz, B.; Turyn, J.; Goyke, E.; Biernacki, M.; Jaskiewicz, K.; Sledzinski, Z.; Swierczynski, J. Enhanced citrate synthase activity in human pancreatic cancer (2005), Pancreas, 30, 99-104.
[Chow 2005] Chow, K.M.; Ma, Z.; Cai, J.; Pierce, W.M.; Hersh, L.B. Nardilysin facilitates complex formation between mitochondrial malate dehydrogenase and citrate synthase (2005), Biochim. Biophys. Acta, 1723, 292-301.
[Ahrman 2007] Ahrman, E.; Gustavsson, N.; Hultschig, C.; Boelens, W.C.; Emanuelsson, C.S. Small heat shock proteins prevent aggregation of citrate synthase and bind to the N-terminal region which is absent in thermostable forms of citrate synthase (2007), Extremophiles, 11, 659-666.
[Mishra 2005] Mishra, R.; Seckler, R.; Bhat, R. Efficient refolding of aggregation-prone citrate synthase by polyol osmolytes: how well are protein folding and stability aspects coupled? (2005), J. Biol. Chem., 280, 15553-15560.
[da Silva Pimenta 2007] da Silva Pimenta, A.; Lambertucci, R.H.; Gorjao, R.; Dos Reis Silveira, L.; Curi, R. Effect of a single session of electrical stimulation on activity and expression of citrate synthase and antioxidant enzymes in rat soleus muscle (2007), Eur. J. Appl. Physiol., 102, 119-126.
[Kohn 2007] Kohn, T.A.; Myburgh, K.H. Regional specialization of rat quadriceps myosin heavy chain isoforms occurring in distal to proximal parts of middle and deep regions is not mirrored by citrate synthase activity (2007), J. Anat., 210, 8-18.
[Beard 2008] Beard, D.A.; Vinnakota, K.C.; Wu, F. Detailed enzyme kinetics in terms of biochemical species: study of citrate synthase (2008), PLoS ONE, 3, e1825.
[Correa 2007] Correa, C.; Amboni, G.; Assis, L.C.; Martins, M.R.; Kapczinski, F.; Streck, E.L.; Quevedo, J. Effects of lithium and valproate on hippocampus citrate synthase activity in an animal model of mania (2007), Prog. Neuropsychopharmacol. Biol. Psychiatry, 31, 887-891.
[Zanatta 2009] Zanatta, A.; Schuck, P.F.; Viegas, C.M.; Knebel, L.A.; Busanello, E.N.; Moura, A.P.; Wajner, M. In vitro evidence that D-serine disturbs the citric acid cycle through inhibition of citrate synthase activity in rat cerebral cortex (2009), Brain Res., 1298, 186-193.
[Mailloux 2008] Mailloux, R.J.; Lemire, J.; Kalyuzhnyi, S.; Appanna, V. A novel metabolic network leads to enhanced citrate biogenesis in Pseudomonas fluorescens exposed to aluminum toxicity (2008), Extremophiles, 12, 451-459.
[Mittal 2009] Mittal, M.; Picossi, S.; Sonenshein, A.L. CcpC-dependent regulation of citrate synthase gene expression in Listeria monocytogenes (2009), J. Bacteriol., 191, 862-872.
[Cheng 2009] Cheng, T.L.; Liao, C.C.; Tsai, W.H.; Lin, C.C.; Yeh, C.W.; Teng, C.F.; Chang, W.T. Identification and characterization of the mitochondrial targeting sequence and mechanism in human citrate synthase (2009), J. Cell. Biochem., 107, 1002-1015.
[Weina 2009] Weina, G.; Yue, M.; Xie, B.; Wan, F.; Guo, J. Inhibition of citrate synthase thermal aggregation in vitro by recombinant small heat shock proteins (2009), J. Microbiol. Biotechnol., 19, 1628-1634.
[Han 2009] Han, Y.; Zhang, W.; Zhang, B.; Zhang, S.; Wang, W.; Ming, F. One novel mitochondrial citrate synthase from Oryza sativa L. can enhance aluminum tolerance in transgenic tobacco (2009), Mol. Biotechnol., 42, 299-305.
[Freitas 2010] Freitas, T.P.; Rezin, G.T.; Goncalves, C.L.; Jeremias, G.C.; Gomes, L.M.; Scaini, G.; Teodorak, B.P.; Valvassori, S.S.; Quevedo, J.; Streck, E.L. Evaluation of citrate synthase activity in brain of rats submitted to an animal model of mania induced by ouabain (2010), Mol. Cell. Biochem., 341, 245-249.
[Agostinho 2011] Agostinho, F.R.; Reus, G.Z.; Stringari, R.B.; Ribeiro, K.F.; Ferraro, A.K.; Benedet, J.; Rochi, N.; Scaini, G.; Streck, E.L.; Quevedo, J. Treatment with olanzapine, fluoxetine and olanzapine/fluoxetine alters citrate synthase activity in rat brain (2011), Neurosci. Lett., 487, 278-281.
[Crumbley 2012] Crumbley, C.; Wang, Y.; Banerjee, S.; Burris, T.P. Regulation of expression of citrate synthase by the retinoic acid receptor-related orphan receptor alpha (RORalpha) (2012), PLoS ONE, 7, e33804.
[Kumar 2004] Kumar, S.; Nussinov, R. Different roles of electrostatics in heat and in cold Adaptation by citrate synthase (2004), ChemBioChem, 5, 280-290 .
[Schlachter 2019] Schlachter, C.R.; Klapper, V.; Radford, T.; Chruszcz, M. Comparative studies of Aspergillus fumigatus 2-methylcitrate synthase and human citrate synthase (2019), Biol. Chem., 400, 1567-1581 .
[Xiong 2018] Xiong, W.; Lo, J.; Chou, K.; Wu, C.; Magnusson, L.; Dong, T.; Maness, P. Isotope-assisted metabolite analysis sheds light on central carbon metabolism of a model cellulolytic bacterium Clostridium thermocellum (2018), Front. Microbiol., 9, 1947 .
[Alhindi 2019] Alhindi, Y.; Vaanholt, L.M.; Al-Tarrah, M.; Gray, S.R.; Speakman, J.R.; Hambly, C.; Alanazi, B.S.; Gabriel, B.M.; Lionikas, A.; Ratkevicius, A. Low citrate synthase activity is associated with glucose intolerance and lipotoxicity (2019), J. Nutr. Metab., 2019, 8594825 .
[Nishii 2023] Nishii, M.; Ito, S.; Osanai, T. Citrate synthase from Cyanidioschyzon merolae exhibits high oxaloacetate and acetyl-CoA catalytic efficiency (2023), Plant Mol. Biol., 111, 429-438.